Pathway: biotin biosynthesis
Organism: Staphylococcus aureus (strain COL)

Class: Cofactor biosynthesis

Sub-pathway: biotin from 7,8-diaminononanoate
Step 2 of 2: Biotin synthase, gene bioB (SACOL2426), UniProt Q5HDC9, EC 2.8.1.6
  (4R,5S)-dethiobiotin + (sulfur carrier)-SH + 2 reduced [2Fe-2S]-[ferredoxin] + 2 S-adenosyl-L-methionine = (sulfur carrier)-H + biotin + 2 5'-deoxyadenosine + 2 L-methionine + 2 oxidized [2Fe-2S]-[ferredoxin] [RHEA:22060]
  Cofactors: [4Fe-4S] cluster, [2Fe-2S] cluster
  Evidence for the pathway: by sequence model
